Organism: Homo sapiens

Regulation collected from pathway and interaction resources:
CDH6 (Cadherin-6) acts on [this gene product] [Cellinker; PMID 32589946]
IGSF3 (Immunoglobulin superfamily member 3) acts on [this gene product] [Cellinker; PMID 32589946]
AR (Androgen receptor) regulates transcription of [this gene product] [HTRIdb; PMID 20610535]
TP73 (Tumor protein p73) regulates transcription of [this gene product] [HTRIdb; PMID 21245298]
Binding partners, no direction known: CD151 [HINT, HPRD; PMID 11278880, 23091066]; CD81 [HINT, HPRD; PMID 11087758, 11278880, 19587294, 23091066, 30024968, 35271311]; CD9 [HINT, HPRD, IntAct; PMID 11087758, 11278880, 23091066, 23289620, 30833792, 35271311, 26686862]

Intercellular roles and location: adhesion, cell adhesion, cell surface, intracellular, plasma membrane, plasma membrane transmembrane, transmembrane

Target: PTGFRN
Identifier: Q9P2B2
Protein name: Prostaglandin F2 receptor negative regulator